Tetracenomycin M (cpd09125) in ModelSEED biochemistry

formula C19H16O7, charge 0, mass 356.0; SMILES CC1(O)CC(O)Cc2cc3c(c(O)c21)C(=O)c1c(O)cc(O)cc1C3=O; InChIKey WBICYHCOBLVBMM-UHFFFAOYSA-N

KEGG C12372

Formed in:
- 3 H+ + Tetracenomycin F2 <=> CO + Tetracenomycin M (rxn04537)
Consumed in:
- Tetracenomycin M => Tetracenomycin F2 (rxn07144)